ATP synthase subunit O, mitochondrial (gene ATP5O, UniProt P48047, HMDBP01275, locus 21q22.1-q22.2|21q22.11); also called OSCP, Oligomycin sensitivity conferral protein

Organism: Homo sapiens
Type: enzyme
Location: Mitochondrion; Mitochondrion inner membrane
General function: Involved in hydrogen ion transporting ATP synthase activity, rotational mechanism
Specific function: Mitochondrial membrane ATP synthase (F(1)F(0) ATP synthase or Complex V) produces ATP from ADP in the presence of a proton gradient across the membrane which is generated by electron transport complexes of the respiratory chain. F-type ATPases consist of two structural domains, F(1) - containing the extramembraneous catalytic core and F(0) - containing the membrane proton channel, linked together by a central stalk and a peripheral stalk. During catalysis, ATP synthesis in the catalytic domain of F(1) is coupled via a rotary mechanism of the central stalk subunits to proton translocation. Part of the complex F(0) domain and the peripheric stalk, which acts as a stator to hold the catalytic alpha(3)beta(3) subcomplex and subunit a/ATP6 static relative to the rotary elements
Domains: OSCP (PF00213)

Associated metabolites
Adenosine triphosphate; ADP; Phosphate; Water

Gene Ontology
Component: membrane; plasma membrane; proton-transporting two-sector atpase complex, catalytic domain; proton-transporting atp synthase complex, catalytic core f(1); protein complex; macromolecular complex; cell part
Function: transmembrane transporter activity; substrate-specific transmembrane transporter activity; ion transmembrane transporter activity; cation transmembrane transporter activity; inorganic cation transmembrane transporter activity; monovalent inorganic cation transmembrane transporter activity; hydrogen ion transmembrane transporter activity; hydrogen ion transporting atp synthase activity, rotational mechanism; transporter activity
Process: atp biosynthetic process; nucleobase, nucleoside, nucleotide and nucleic acid metabolic process; atp synthesis coupled proton transport; cellular nitrogen compound metabolic process; nitrogen compound metabolic process; metabolic process; purine nucleoside triphosphate biosynthetic process; purine ribonucleoside triphosphate biosynthetic process; purine nucleotide metabolic process; nucleotide metabolic process; nucleoside phosphate metabolic process; nucleobase, nucleoside and nucleotide metabolic process; purine nucleotide biosynthetic process

References
PMID 14702039, PMID 15489334, PMID 19608861, PMID 12665801, PMID 7490082